SynGO synapse annotation of Dpysl2
GO-CAM causal activity model. Organism: Rattus norvegicus.
Rationale: - CRMP2 (DPYSL2) promotes the dendritic spine maturation in cultured hippocampal neurons. - Dephosphorylation of CRMP2 at Thr514 further promotes the dendritic spine maturation. - DeSUMOylation of CRMP2 at Lys374 also promotes the dendritic spine maturation. - During this process, SUMOylation of CRMP2 is independent of its phosphorylation.. Experimental description: M&M: "All the experiments were conducted with 1-day old pups of Sprague-Dawley (SD) rats" "The cDNA fragments encoding CRMP2 and SENP1, were amplified by PCR using the obtained clone of rat CRMP2 (NM_001105717.2) and SENP1 (XM_017595316.1) as templates."
Gene products: Dpysl2

Annotated activities:
1. activity of Dpysl2 [PMID 29425794]
   part of: regulation of postsynapse assembly (occurs in glutamatergic synapse (part of hippocampal formation)) [PMID 29425794]